MNXR153554: Ferric-dicitrate transport via ABC system (periplasm)

Reaction: H(+) [side 1] + ADP [side 1] + Fe(III)hydroxamate [side 1] + phosphate [side 1] = ATP [side 1] + Fe(III)hydroxamate [side 2] + H2O [side 1]
Mass and charge balanced. Transport between compartments.
Compounds:
- H(+) (MNXM1; mnx:PROTON), H, charge 1, SMILES [H+]
- ADP (MNXM40333; chebi:456216), C10H12N5O10P2, charge -3, SMILES NC1=NC=NC2=C1N=CN2[C@@H]1O[C@H](COP(=O)([O-])OP(=O)([O-])[O-])[C@@H](O)[C@H]1O
- Fe(III)hydroxamate (MNXM738412; biggM:fe3hox), C9H23FeN3O6, charge 2, SMILES CCC(O)NOOC(CC)NOOC(CC)NO.[Fe+2]
- phosphate (MNXM9; chebi:43474), HO4P, charge -2, SMILES [H]OP(=O)([O-])[O-]
- ATP (MNXM3; chebi:30616), C10H12N5O13P3, charge -4, SMILES NC1=NC=NC2=C1N=CN2[C@@H]1O[C@H](COP(=O)([O-])OP(=O)([O-])OP(=O)([O-])[O-])[C@@H](O)[C@H]1O
- H2O (WATER; mnx:WATER), H2O, charge 0, SMILES [H]O[H]

The same reaction in each source database:
- BiGG FE3HOXabcpp (Ferric-dicitrate transport via ABC system (periplasm)): ADP C10H12N5O10P2 [cytosol] + Fe(III)hydroxamate [cytosol] + H+ [cytosol] + Phosphate [cytosol] = ATP C10H12N5O13P3 [cytosol] + H2O H2O [cytosol] + Fe(III)hydroxamate [periplasm]
